Text mining of the figure suggests these Mus musculus genes: Ret, ras, Braf

Caption: Activation of the RAS–RAF–MEK pathway in thyroid cancer. Constitutive activation via gene mutations or rearrangements in RET, RAS and BRAF (highlighted in red) are the principal initiators of thyroid cancer development through enhanced nuclear translocation of ERK and subsequent transcriptional regulation of target genes. Activation of this tumour initiation pathway occurs in ∼70% of thyroid cancers. Activation of other pathways that cooperatively activate ERK, as well regulate other cell signaling pathways may also be involved with ERK in thyroid cancer progression. *Proteins known to be constitutively activated in thyroid cancer.
Paper: Targeting BRAF in thyroid cancer. A V Espinosa, et al. Br J Cancer. 2007 Jan 15;96(1):16-20. PMC2360215, F1
Pathway figure: Activation of the RAS–RAF–MEK pathway in thyroid cancer
